Pathway figure: Transcriptional Profiling Reveals Adaptive Response and Tolerance to Lactic Acid Stress in Pichia kudriavzevii
Paper: Transcriptional Profiling Reveals Adaptive Response and Tolerance to Lactic Acid Stress in Pichia kudriavzevii. Hai Du, et al. Foods. 2022 Sep;11(18):2725. PMC9498142, F5
Automatic matches of the figure's words to Homo sapiens gene names (unchecked): CD8A, CD8B, DLEU2, DLEU1, HTL, BAAT, ABCB6, MAEL

Caption: Pathways of P. kudriavzevii C-16 response to lactic acid stress. Red letters mean upregulated genes. Transcripts of P. kudriavzevii C-16 are shown near the pathway as a heat map, based on fold-changes in transcript levels relative to the type strain ATCC 24210. Colour legend is shown at the top right of the map.
